# (2S)-2-hydroxy-2-methylbutanedioate pyruvate-lyase (acetate-forming)
KEGG reaction R00325
Also called: (3S)-citramalate pyruvate-lyase

Equation
(S)-2-Methylmalate <=> Acetate + Pyruvate

Compounds
Pyruvate (C00022, C3H4O3)
Acetate (C00033, C2H4O2)
(S)-2-Methylmalate (C02614, C5H8O5)

Substrate-product pairs
Acetate / (S)-2-Methylmalate (RC01118)
Pyruvate / (S)-2-Methylmalate (RC01205)

Pathways
C5-Branched dibasic acid metabolism (map00660)
Metabolic pathways (map01100)

Enzymes
citramalate lyase (EC 4.1.3.22)

Comment
multi-step reaction (see R03153+R00237)

Cross-references
RHEA: 15548
